Pentose phosphate pathway in Shewanella baltica (strain OS185)

Class: Carbohydrate degradation

Sub-pathway: D-ribose 5-phosphate from D-ribulose 5-phosphate (non-oxidative stage)
Step 1 of 1: Ribose-5-phosphate isomerase A, gene rpiA (Shew185_3389), UniProt A6WRS7, EC 5.3.1.6
  aldehydo-D-ribose 5-phosphate = D-ribulose 5-phosphate [RHEA:14657]
  Function: Catalyzes the reversible conversion of ribose-5-phosphate to ribulose 5-phosphate.
  Evidence for the pathway: by sequence model

Sub-pathway: D-glyceraldehyde 3-phosphate and beta-D-fructose 6-phosphate from D-ribose 5-phosphate and D-xylulose 5-phosphate (non-oxidative stage)
Step 2 of 3: Transaldolase, gene tal (Shew185_1111), UniProt A6WKC4, EC 2.2.1.2
  D-sedoheptulose 7-phosphate + D-glyceraldehyde 3-phosphate = D-erythrose 4-phosphate + beta-D-fructose 6-phosphate [RHEA:17053]
  Location: Cytoplasm
  Evidence for the pathway: by sequence model
